EC 2.3.1.242: Kdo2-lipid IVA palmitoleoyltransferase

Other names: (Kdo)2-lipid IVA palmitoleoyltransferase; alpha-Kdo-(2->4)-alpha-(2->6)-lipid IVA palmitoleoyltransferase; cold-induced palmitoleoyl transferase; palmitoleoyl-acyl carrier protein-dependent acyltransferase
Class: Transferases (EC 2.-.-.-) > Acyltransferases (EC 2.3.-.-) > Transferring groups other than amino-acyl groups (EC 2.3.1.-)
Reaction catalysed:
- (9Z)-hexadecenoyl-[ACP] + alpha-Kdo-(2->4)-alpha-Kdo-(2->6)-lipid IVA (E. coli) = (9Z)-hexadecenoyl-(Kdo)2-lipid IVA (E. coli) + holo-[ACP]
Rhea reactions: (9Z)-hexadecenoyl-[ACP] + alpha-Kdo-(2->4)-alpha-Kdo-(2->6)-lipid IVA (E. coli) = (9Z)-hexadecenoyl-(Kdo)2-lipid IVA (E. coli) + holo-[ACP] (RHEA:44012); an alpha-Kdo-(2->4)-alpha-Kdo-(2->6)-lipid IVA + a fatty acyl-[ACP] = an acyl-alpha-Kdo-(2->4)-alpha-Kdo-(2->6)-lipid IVA + holo-[ACP] (RHEA:74287)
Comments:
- The enzyme, characterized from the bacterium Escherichia coli, is induced upon cold shock and is involved in the formation of a cold-adapted variant of the outer membrane glycolipid lipid A.
Pathways recorded on its proteins:
- Bacterial outer membrane biogenesis; lipopolysaccharide biosynthesis (2)

Swiss-Prot proteins (2 in 2 organisms):
- Escherichia coli (strain K12): lpxP (P0ACV2)
- Shigella flexneri: lpxP (P0ACV3)
